EC 3.6.4.B8: clamp-loader complex (BRENDA) (part 1 of 2)
Reaction: ATP + H2O = ADP + phosphate
Class: Hydrolases > Acting on acid anhydrides > Acting on acid anhydrides to facilitate cellular and subcellular movement
Synonyms: clamp loader complex, MacRFC complex, replication factor C, RFC, RFC complex, SsoRFC-complex
BRENDA pathways: oxidative phosphorylation
KEGG pathways: Biosynthesis of secondary metabolites; Purine metabolism
MetaCyc pathways: ATP biosynthesis

Protein in Homo sapiens: RAD17 (O75943), RFC1 (P35251), RFC2 (P35250), RFC3 (P40938), RFC4 (P35249), RFC5 (P40937) (RFC1 (P35251), RFC2 (P35250), RFC3 (P40938), RFC4 (P35249), RFC5 (P40937): subunits 1 to 5) [Ohashi 2017]; ORC1 (Q13415), ORC2 (Q13416), ORC3 (Q9UBD5), ORC4 (O43929), ORC5 (O43913), ORC6 (Q9Y5N6) (genes encoding subunits ORC1-6) [Tocilj 2017]; RFC1 (P35251), RFC2 (P35250), RFC3 (P40938), RFC4 (P35249), RFC5 (P40937) (subunits 1 to 5) [Perumal 2019]
Natural substrates and products in Homo sapiens: ATP + H2O -> ADP + phosphate [Ohashi 2017, Tocilj 2017, Perumal 2019]; loading of human DNA sliding clamp PCNA (proliferating cell nuclear antigen) by the clamp loader complex RFC [Perumal 2019]
Substrates and products in Homo sapiens: DNA loading substrate of CTF18-RFC is proliferating-cell-nuclear-antigen (PCNA) [Ohashi 2017]; DNA loading substrate of ELG1-RFC is proliferating-cell-nuclear-antigen (PCNA) [Ohashi 2017]; DNA loading substrate of Rad17 is 9-1-1 [Ohashi 2017]; schematic model of substrate proliferating-cell-nuclear-antigen (PCNA) loading by RFC: the homotrimeric ring of PCNA has a head-to-tail configuration of subunits. Substrate PCNA is a hub protein That connects DNA replication and peripheral chromosomal reactions. The ring has asymmetric side surfaces known as the N face and C face. PCNA protomer has two repetitive domains, 1 and 2 that are bridged by IDCL, which is located on the C face. In the presence of ATP, RFC attaches to the C face, opens one interface between the subunits, and binds to the 3' primer-template junction. Upon ATP hydrolysis, the structure of RFC changes to dissociate from PCNA and DNA, leaving a closed PCNA ring that is loaded on the duplex DNA with the C face directed to the 3' end of the primer. Poldelta then binds to the 3' primer end using the C face of PCNA as its docking surface and synthesizes lagging-strand DNA processively. After completion of the DNA elongation, FEN1 and DNA ligase 1 are tethered sequentially to ligate the lagging strands. The dynamic status of PCNA on dsDNA is determined by structural analyses, single-molecule imaging, and molecular-dynamics simulations. PCNA moves along dsDNA in a diffusive fashion in both directions. Most of the time, PCNA tracks rotationally the helical pitch of dsDNA by tilting with the DNA axis. This rotational motion of the tilted PCNA on DNA facilitates formation of a large number of electrostatic interactions between DNA backbone and the positively charged residues lining the PCNA inner surface, and it may provide a structure that captures a proper PCNA-binding partner [Ohashi 2017]; the ORC motor module displays robust ATPase activity, which is independent of DNA binding, nucleotide-binding site analysis, overview. In the context of the motor module, only the ORC1/4 interface is a functional ATPase. The RecA-fold and lid domains of HsORC1 form a classic ATPase site [Tocilj 2017]; solution dynamics of the substrate human clamp protein in proliferating cell nuclear antigen (PCNA). Computational modeling (molecular dynamic simulations and MM/GBSA binding energy decomposition analyses) is used to identify conserved networks of hydrophobic residues critical for clamp stability and ring-opening dynamics, subunit interface dynamics, substrate structure, detailed overview [Perumal 2019]
Metals and ions in Homo sapiens: Mg2+ (required) [Ohashi 2017, Tocilj 2017, Perumal 2019]
Activators (+) in Homo sapiens: clamp substrate PCNA proteins are assayed for stimulation of the ATPase activity of the RFC clamp loader complex in the presence of DNA [Perumal 2019]
Function in Homo sapiens: evolution (three RFC1 paralogues - RAD17, CTF18 (chromosome transmission fidelity 18), and ELG1 (enhanced level of genome instability 1, in human also called ATAD5, ATPase family, AAA domain containing 5 or FRAG1, FGF receptor activating protein 1) - have been identified in eukaryotes. Furthermore, three proteins that share significant amino acid sequence similarities with PCNA (RAD9, RAD1, and HUS1) are necessary for the checkpoint-response pathway, along with RAD17-RFC) [Ohashi 2017]; metabolism (Poldelta alone can only incorporate several nucleotides at the primer end, whereas in the presence of proliferating cell nuclear antigen (PCNA), it can produce DNA strands longer than 200-300 nucleotides. The PCNA-RFC-Poldelta system can efficiently fill DNA gaps from short patches to lagging-strand sizes) [Ohashi 2017]; metabolism (Poldelta alone can only incorporate several nucleotides at the primer end, whereas in the presence of proliferating cell nuclear antigen (PCNA), it can produce DNA strands longer than 200-300 nucleotides. The PCNA-RFC-Poldelta system can efficiently fill DNA gaps from short patches to lagging-strand sizes. Physiological functions and dynamics of proliferating-cell-nuclear-antigen (PCNA), overview) [Ohashi 2017]; mechanism of primary PCNA and 9-1-1 loading and unloading by RFC and homologues, secondary PCNA loading by CTF18-RFC, unloading by ELG1-RFC, detailed overview. DNA-sequence-specific PCNA loading occurs via interaction of RFC with a sequence-specific DNA-binding protein [Ohashi 2017]; mechanism of primary PCNA loading and unloading by RFC and of 9-1-1 by Rad17, secondary PCNA loading by CTF18-RFC, unloading by ELG1-RFC, detailed overview. DNA-sequence-specific PCNA loading occurs via interaction of RFC with a sequence-specific DNA-binding protein [Ohashi 2017]; physiological function (functions of multiple clamp and clamp-loader complexes in eukaryotic DNA replication, detailed overview. Eukaryotes have multiple paralogues of sliding clamp, PCNA and its loader, RFC. Another alternative loader complex, CTF18-RFC, has a role that is distinguishable from the role of the canonical loader, RFC. CTF18-RFC interacts with one of the replicative DNA polymerases, Polepsilon, and loads PCNA onto leading-strand DNA. In the progression of S phase, the alternative PCNA loader maintains appropriate amounts of PCNA on the replicating sister DNAs to ensure that specific enzymes are tethered at specific chromosomal locations) [Ohashi 2017]
Function in Homo sapiens: physiological function (functions of multiple clamp and clamp-loader complexes in eukaryotic DNA replication, detailed overview. Eukaryotes have multiple paralogues of sliding clamp, PCNA and its loader, RFC. Another alternative loader complex, ELG1-RFC, has a role that is distinguishable from the role of the canonical loader, RFC. ELG1-RFC unloads PCNA after ligation of lagging-strand DNA. In the progression of S phase, the alternative PCNA loader maintains appropriate amounts of PCNA on the replicating sister DNAs to ensure that specific enzymes are tethered at specific chromosomal locations) [Ohashi 2017]; physiological function (functions of multiple clamp and clamp-loader complexes in eukaryotic DNA replication, detailed overview. Eukaryotes have multiple paralogues of sliding clamp, PCNA and its loader, RFC. CTF18-RFC interacts with one of the replicative DNA polymerases, Polapsilon, and loads PCNA onto leading-strand DNA, and ELG1-RFC unloads PCNA after ligation of lagging-strand DNA. In the progression of S phase, these alternative PCNA loaders maintain appropriate amounts of PCNA on the replicating sister DNAs to ensure that specific enzymes are tethered at specific chromosomal locations) [Ohashi 2017]; physiological function (functions of multiple clamp and clamp-loader complexes in eukaryotic DNA replication, detailed overview. Eukaryotes have multiple paralogues of sliding clamp, PCNA and its loader, RFC. The proliferating cell nuclear antigen (PCNA) paralogues, RAD9, HUS1, and RAD1 form the heterotrimeric 9-1-1 ring that is similar to the PCNA homotrimeric ring, and the 9-1-1 clamp complex is loaded onto sites of DNA damage by its specific loader RAD17-RFC. This alternative clamp-loader system transmits DNA-damage signals in genomic DNA to the checkpoint-activation network and the DNA-repair apparatus. Human Rad17 lacks the DNA binding domain compared to human RFC1. It acts as a cell cycle checkpoint protein, RAD17-RFC performs loading of the 9-1-1 clamp onto DNA. 9-1-1 and RAD17-RFC are involved in ATR activation, but are not required for phosphorylation of CHK2, a mediator kinase of the ATM pathway for response to double-strand breaks. Physiological functions of protein 9-1-1) [Ohashi 2017]; evolution (the enzyme complex belongs to the AAA+ ATPase family. The complex is composed of an ORC1/4/5 motor module lobe in an organization reminiscent of the DNA polymerase clamp loader complexes. The structure of HsORC reveals a remarkable similarity between two very different ATPases: the replication initiator ORC-CDC6 ATPase and the replication fork DNA polymerase clamp loader. Both ATPases function at different times during genome replication but load ring-shaped proteins onto double-stranded DNA so that the ring-shaped proteins become topologically linked to the DNA double helix. The ATPase motor module of HsORC is very reminiscent of the DNA polymerase clamp loader complexes such as replication factor C (RFC) in eukaryotes, the bacterial gamma-complex, and the T4 bacteriophage Gene44 clamp loader) [Tocilj 2017]
Function in Homo sapiens: malfunction (ORC molecular defects are observed in Meier-Gorlin syndrome mutations) [Tocilj 2017]; determination and analysis of the structure of human ORC (HsORC motor module) in a functionally active, ATP-hydrolysis ready state, providing insight into ATP-dependent protein loading as well as DNA and CDC6 binding, structure-function relationship, overview. In the context of the motor module, only the ORC1/4 interface is a functional ATPase. Binding of ORC2-ORC3 modulates the ATPase activity of the ORC motor [Tocilj 2017]; physiological function (the first step in genome replication, the binding of the origin recognition complex (ORC) at origins of DNA replication, triggers a series of highly coordinated steps leading to the assembly of pre-replicative complexes (pre-RCs) in a process that involves CDC6 binding to ORC. ORC and CDC6 then function as an ATP-dependent assembler that first recruits a ring-shaped MCM2-7 hexamer with bound Cdt1 to DNA, and then loads a second MCM2-7 hexamer in a head-to-head orientation, whereby this double hexamer is topologically linked to double-stranded DNA. The enzyme complex loads ring-shaped proteins onto double-stranded DNA so that the ring-shaped proteins become topologically linked to the DNA double helix) [Tocilj 2017]; physiological function (sliding clamp proteins encircle duplex DNA and are involved in processive DNA replication and the DNA damage response. Clamp proteins are ring-shaped oligomers (dimers or trimers) and are loaded onto DNA by an ATP-dependent clamp loader complex that ruptures the interface between two adjacent subunits. The hydrophobic network is shared among clamp proteins and exhibits a key in a keyhole pattern where a bulky aromatic residue from one clamp subunit is anchored into a hydrophobic pocket of the opposing subunit. Bioinformatics and dynamic network analyses show that this oligomeric latch is conserved across DNA sliding clamps from all domains of life and dictates the dynamics of clamp opening and closing) [Perumal 2019]
Localisation in Homo sapiens: nucleus [Tocilj 2017]
Variants in Homo sapiens: D125A (site-directed mutagenesis of subunit ORC5 at the ATP-binding site) [Tocilj 2017]; D159A (site-directed mutagenesis of subunit ORC4 at the ATP-binding site. The mutation of the ORC4 Walker-B motif has little effect on ATPase activity) [Tocilj 2017]; D620A (site-directed mutagenesis of subunit ORC1 at the ATP-binding site. Disrupting the ORC1 Walker-B motif effectively abolishes ATPase activity) [Tocilj 2017]; D620A/D159A (site-directed mutagenesis of subunits ORC1 and ORC4 at the ATP-binding site. The double mutation of the Walker-B motif of both ORC1 and ORC4 abolishes activity) [Tocilj 2017]; R261Q (site-directed mutagenesis of subunit ORC3 at the ATP-binding site) [Tocilj 2017]; R69V (site-directed mutagenesis of subunit ORC4 at the ATP-binding site) [Tocilj 2017]; R720Q (site-directed mutagenesis of subunit ORC1 at the ATP-binding site. The mutation abolishes ATPase activity of the motor module, and this mutation exists in a single heterozygous individual with a wild-type allele) [Tocilj 2017]; R98Q (site-directed mutagenesis of subunit ORC3 at the ATP-binding site) [Tocilj 2017]; Y174C (site-directed mutagenesis of subunit ORC4 at the ATP-binding site. The ORC4-Y174C mutation in the ORC4 tether, which disrupts its hydrogen bond to an ORC1 Walker-B side chain (ORC1-E621), renders the motor module hyperactive for ATPase activity. The ORC4 MGS mutant Y174C has reduced activity (at about 50% of wild-type) in the context of ORC1-5. The hyperactivity of this mutant observed in the context of the motor module alone suggests that binding of ORC2-ORC3 modulates the ATPase activity of the ORC motor) [Tocilj 2017]; deletion of its N-terminal DNA binding domain does not affect the activity of the wild-type RFC complex, leading to generate a truncated RFC1DELTA555 construct, that is easier to purify in the RFC pentamer [Perumal 2019]
Subunits in Homo sapiens: hexamer (the enzyme complex is organized as a double-layered shallow corkscrew, with the AAA+ and AAA+-like domains forming one layer, and the winged-helix domains (WHDs) forming a top layer. CDC6 fits easily between ORC1 and ORC2, completing the ring and the DNA-binding channel, forming an additional ATP hydrolysis site. The overall architecture of the HsORC motor module resembles a cashew nut. Each ORC subunit is comprised of three domains: the RecA-fold, the alpha-helical lid and the alpha-helical winged-helix domain (WHD), although the WHD domain is truncated in ORC5. The RecA-fold domain and the lid together constitute the well-known AAA+ domain. The three RecA domains form a semicircle with ATP nucleotides wedged between them in a classic AAA+ oligomerization arrangement. In the context of the motor module, only the ORC1/4 interface is a functional ATPase. SUbunit HsCDC6 binds to the core of HsORC as a second step in the assembly of the pre-RC. It is also an AAA+ ATPase with 29% sequence identity to ORC1, and completes the ring structure) [Tocilj 2017]; pentamer (5 RFC subunits 1-5) [Perumal 2019]
pH optimum in Homo sapiens: 7.8 (assay at) [Perumal 2019]
Crystal structure in Homo sapiens: purified recombinant ORC in active form, X-ray diffraction structure determination and analysis at 3.39 A resolution, molecular replacement using the Drosophila melanogaster DmORC4, DmORC5-AAA+ domain and DmORC1-WHD of the DmORC complex as template [Tocilj 2017]
Cloning in Homo sapiens: recombinant expression of replication factor C subunits 2, 3, 4, and 5 with mutated truncated subunit RFC1 [Perumal 2019]
Purification in Homo sapiens: recombinant replication factor C subunits RFC2, 3, 4, and 5 with mutated truncated subunit RFC1 [Perumal 2019]
Names used in Homo sapiens: 9-1-1 loader [Ohashi 2017]; cell cycle checkpoint protein [Ohashi 2017]; CTF18-RFC [Ohashi 2017]; ELG1-RFC [Ohashi 2017]; PCNA unloader [Ohashi 2017]; primary PCNA loader [Ohashi 2017]; RAD17 [Ohashi 2017]; RF-C/activator 1 homolog [Ohashi 2017]; RFC1 [Ohashi 2017]; secondary PCNA loader [Ohashi 2017]; ATPase [Tocilj 2017]; ORC [Tocilj 2017]; origin recognition complex [Tocilj 2017]; ATP-dependent clamp loader complex [Perumal 2019]; clamp loader complex [Perumal 2019]; replication factor C [Perumal 2019]; RFC [Perumal 2019]; RFC clamp loader complex [Perumal 2019]

Protein in Saccharolobus solfataricus: rfcS (Q9UXF5), rfcL (Q9UXF6) (Q9UXF5: Replication factor C small subunit, Q9UXF6: Replication factor C large subunit) [Pisani 2000]; studied in [Dionne 2008]; rfcS (Q9UXF5), rfcL (Q9UXF6) (rfcS (Q9UXF5): small subunit; rfcL (Q9UXF6): large subunit) [Xing 2014]
Reaction and mechanism in Saccharolobus solfataricus: ATP + H2O = ADP + phosphate (multisubunit clamp loader complexes use ATP to open sliding clamp rings and place them around the 3' end of primer-template junctions) [Pisani 2000]
Natural substrates and products in Saccharolobus solfataricus: ATP + H2O -> ADP + phosphate [Pisani 2000, Xing 2014]
Substrates and products in Saccharolobus solfataricus: ATP + H2O -> ADP + phosphate (ATPase activity is activated by primed DNA templates, such as poly(dA)-oligo(dT). The SsoRFC-complex binds poly(dA)-oligo(dT), but not the unprimed homopolymer) [Pisani 2000]; the enzyme stimulates the synthetic activity of Sulfolobus solfataricus B1-type DNA polymerase in reactions containing primed M13mp18 DNA, ATP, and either of the two poliferating cell nuclear antigen-like processivity factors of Sulfolobus solfataricus (039p and 048p) [Pisani 2000]; ATP + H2O -> ADP + phosphate (model of the clamp loading process: ATP-bound replication factor C forms a complex with replication factor C. This results in in-plane opening of a single interface of Proliferating-Cell-Nuclear-Antigen (PCNA) and allowing entry of DNA) [Dionne 2008]
Metals and ions in Saccharolobus solfataricus: Mg2+ (required) [Xing 2014]
Activators (+) in Saccharolobus solfataricus: DNA (ATPase activity is activated by primed DNA templates, such as poly(dA)-oligo(dT). ATPase activity of the SsoRFC-complex is substantially stimulated by the primed homopolymer, whereas no effect is detected in the presence of poly(dA)400. The maximal activation (about tenfold) of the ATP-hydrolyzing activity is measured in the presence of poly(dA)4000-oligo(dT)45 at 140 nM) [Pisani 2000]
Function in Saccharolobus solfataricus: physiological function (sliding clamps play central roles in a broad range of DNA replication and repair processes. The clamps form circular molecules that must be opened and resealed around DNA by the clamp loader complex to fulfil their function) [Dionne 2008]; physiological function (RFC is an ATPase. The RFC complex from Sulfolobus solfataricus physically interacts with DNA polymerase B1 (PolB1) and enhances both the polymerase and 3'-5' exonuclease activities of PolB1 in an ATP-independent manner. Stimulation of the PolB1 activity by RFC is independent of the ability of RFC to bind DNA but is consistent with the ability of RFC to facilitate DNA binding by PolB1 through protein-protein interaction. Sulfolobus RFC may play a role in recruiting DNA polymerase for efficient primer extension, in addition to clamp loading, during DNA replication. RFC is shown to interact with the PCNA1 and PCNA2 subunits through its small subunit RFCS and with PCNA3 through its large subunit RFCL) [Xing 2014]
Variants in Saccharolobus solfataricus: R84A/R90A/T120A/K149A (site-directed mutagenesis, quadruple mutant of RFCS small subunit) [Xing 2014]
Subunits in Saccharolobus solfataricus: heteropentamer (4 * 37773 + 1 * 46787, calculated from sequence) [Pisani 2000]; heteropentamer (4 * 38000 + 1 * 46000, the homo-tetramer of the small subunit is complexed with one large subunit, SDS-PAGE) [Pisani 2000]; heteropentamer [Xing 2014]
Molecular weight in Saccharolobus solfataricus: 37773 Da (4 * 37773 + 1 * 46787, calculated from sequence) [Pisani 2000]; 38000 Da (4 * 38000 + 1 * 46000, the homo-tetramer of the small subunit is complexed with one large subunit, SDS-PAGE) [Pisani 2000]; 46000 Da (4 * 38000 + 1 * 46000, the homo-tetramer of the small subunit is complexed with one large subunit, SDS-PAGE) [Pisani 2000]; 46787 Da (4 * 37773 + 1 * 46787, calculated from sequence) [Pisani 2000]; 200000 Da (gel filtration) [Pisani 2000]
pH optimum in Saccharolobus solfataricus: 7.5 (assay at) [Pisani 2000]
Temperature optimum in Saccharolobus solfataricus: 70 °C (assay at) [Pisani 2000]
Cloning in Saccharolobus solfataricus: the two SsoRFC polypeptides are coexpressed in Escherichia coli and purified as a complex. The small subunit is individually expressed in Escherichia coli and purified [Pisani 2000]; recombinant expression of small subunit RFCS, and full-length enzyme RFCSL in Escherichia coli strain Rosetta(DE3)/pLysS [Xing 2014]
Purification in Saccharolobus solfataricus: the two SsoRFC polypeptides are coexpressed in Escherichia coli and purified as a complex. The small subunit is individually expressed in Escherichia coli and purified [Pisani 2000]
Names used in Saccharolobus solfataricus: SsoRFC-complex [Pisani 2000]; clamp loader complex [Dionne 2008]; RFC [Dionne 2008, Xing 2014]

Protein in Escherichia coli: holA (P28630), holB (P28631), dnaX (P06710), holC (P28905), holD (P28632) (subunits delta, delta', gamma/tau, chi, and psi) [Alyami 2017, Oakley 2019, Tondnevis 2015]
Natural substrates and products in Escherichia coli: ATP + H2O -> ADP + phosphate [Oakley 2019, Tondnevis 2015]
Substrates and products in Escherichia coli: the three gamma or tau subunits are the active ATPases, and each binds one molecule of ATP [Tondnevis 2015]
Metals and ions in Escherichia coli: Mg2+ (required) [Oakley 2019, Tondnevis 2015]
Function in Escherichia coli: physiological function (the beta-clamp protein and the gamma clamp loader complex are essential components of bacterial DNA replication machinery. The beta-clamp is a ring-shaped homodimer that encircles DNA and increases the efficiency of replication by providing a binding platform for DNA polymerases and other replication-related proteins. The beta-clamp is loaded onto DNA by the five-subunit gamma clamp loader complex in a multi-step ATP-dependent process. The initial steps of this process involve the cooperative binding of the beta-clamp by the five subunits of ATP-bound clamp loader, which induces or traps an open conformation of the clamp. The delta subunit of the Escherichia coli clamp loader, or even its 140 residue N-terminal domain (called mini-delta), alone can shift conformational equilibrium of the beta-clamp towards the open state) [Alyami 2017]; structure of Escherichia coli clamp loader complex CLC in complex with primed template DNA (PDB ID 3GLI). The chi and psi subunits serve to link the clamp loader complex and ssDNA binding protein SSB, with chi binding to SSB. Through its interaction with the CLC and SSB, the chi-psi complex plays an important role in the processivity of Okazaki fragment synthesis. Folds of chi and psi are similar to mononucleotide and dinucleotide binding proteins, respectively [Oakley 2019]; physiological function (sliding clamps are actively loaded onto primed template DNA by ATP-dependent clamp loader complexes. The complex of chi and psi enzyme complex subunits plays an important role in the processivity of Okazaki fragment synthesis) [Oakley 2019]; evolution (the clamp loader complex is a member of the AAA+ family of ATPases (adenosine 5'-triphosphatases)) [Tondnevis 2015]; Escherichia coli clamp loader complex is comprised of seven subunits, each of these has critical roles in the function of the clamp loader. Determination and analysis of the solution structure of the complete seven subunit clamp loader complex using small angle X-ray scattering, model of the dynamic nature of the clamp loader complex, overview [Tondnevis 2015]; physiological function (the clamp loader utilizes ATP binding and hydrolysis to load the sliding clamp onto the DNA at the primer template junction) [Tondnevis 2015]
Subunits in Escherichia coli: NMR resonance assignments for the N-terminal domain of the delta subunit of the gamma clamp loader complex. Nearly complete backbone and side-chain 1H, 13C and 15N NMR resonance assignments of mini-delta will facilitate NMR studies of the mechanisms of beta-clamp opening and its loading on DNA by the clamp loader [Alyami 2017]; heptamer (the Escherichia coli clamp loader complex CLC comprises seven subunits: delta, tau_n, gamma(3-n), delta', psi, and chi. The delta and delta' subunits (encoded by holA and holB) together with three copies of gamma and/or tau (encoded by dnaX) form a heteropentamer. The chi and psi subunits (encoded by holC and holD) are not required for clamp-loading activity, but serve to bridge the CLC with single-stranded DNA (ssDNA)-binding protein (SSB). The gamma subunit is a truncated (residues 1-431) form of tau (residues 1-643) resulting from a programmed frameshift during translation of dnaX mRNA. Enzyme pentameric and heptameric complex structures with bound DNA or SSB and without, overview. The pentameric deltagamma3delta' complex in the apo, ADP-, or ATP-gammaS-bound states are nearly identical) [Oakley 2019]; clamp loader complex organization of tau domains, the truncated version gamma comprises domains I-III, overview [Oakley 2019]; heptamer (determination and analysis of the solution structure of the complete seven subunit clamp loader complex using small angle X-ray scattering, modeling, detailed overview. The Escherichia coli core clamp loader contains the five core (delta', delta, and three truncated gamma or tau) subunits, and additionally the psi and chi subunits. The delta subunit is responsible for clamp binding and opening. The d' subunit acts as a stator and stabilizes the interaction of d subunit with the sliding clamp. The tau and gamma subunits are the active ATPases, and both gamma and tau are products of the dnaX gene. The tau and gamma clamp loading function is interchangeable and the major difference is in the length of the two proteins: gamma is a shorter version of s subunits that is created by a translational frame shift. Each DnaX subunit (either tau or gamma) binds one molecule of ATP, and the clamp loader binds and hydrolyses three ATP molecules for each loading cycle. The Escherichia coli clamp loader complex contains two other subunits psi and chi. These two subunits form a tight 1:1 elongated heterodimeric complex. The psi subunit interacts with the C-terminal region of gamma subunit. These two subunits are essential for bridging the interaction between the clamp loader and single strand DNA binding protein (SSB) in Escherichia coli. The psi subunit plays a role in stabilizing the conformational changes induced by ATP binding, the chi subunit directly interacts with the C-terminus of SSB (8 amino acid residues), and the interaction of SSB with chi subunit is increased thousand of folds when SSB is bound to DNA. The chipsi complex also plays a role in increasing the affinity of tau and gamma for delta/delta' to a physiologically relevant range) [Tondnevis 2015]
Crystal structure in Escherichia coli: analysis of crystal structure of mini-delta taken from a structure of the mini-delta:beta-clamp I272A/L273A complex (PDB ID 1JQL) and of the X-ray crystal structures of the gamma clamp loader complex [Alyami 2017]; determination and analysis of the solution structure of the complete seven subunit clamp loader complex using small angle X-ray scattering (SAXS), modeling, detailed overview. The C-terminal regions of the gamma subunits (residues 374-431) are truncated in the crystal structures because of the flexibility of this region [Tondnevis 2015]
Cloning in Escherichia coli: gene holA gene encodes the N-terminal domain (residues 1-140) of the Escherichia coli gamma clamp loader, recombinant His-tagged mini-delta is obtained by expression in Escherichia coli strain BL21(DE3) [Alyami 2017]; genes dnaX, and holA-D [Oakley 2019]; recombinant expression of clamp loader complex subunits delta, gamma, delta', chi, and psi [Tondnevis 2015]
Purification in Escherichia coli: recombinant His-tagged mini-delta from Escherichia coli strain BL21(DE3) by nickel affinity chromatography, cleavage of the His tag by thrombin, dialysis, and gel filtration [Alyami 2017]; recombinant clamp loader complex subunits delta, gamma, delta', chi, and psi [Tondnevis 2015]
Names used in Escherichia coli: clamp loader [Alyami 2017]; clamp loader complex [Alyami 2017, Oakley 2019, Tondnevis 2015]; gamma clamp loader [Alyami 2017]; gamma clamp loader complex [Alyami 2017]; ATP-dependent clamp loader complex [Oakley 2019]; CLC [Oakley 2019]

Protein in Methanosarcina acetivorans: rfcS (Q8TSX5), MA_0140 (Q8TUC8), rfcL (Q8TPU4) (Q8TSX5: Replication factor C small subunit, Q8TUC8: Replication factor C subunit, Q8TPU4: Replication factor C large subunit) [Chen 2009]; rfcS (Q8TSX5), MA_0140 (Q8TUC8), rfcL (Q8TPU4) (Q8TSX5: subunit MacRFCS1, Q8TUC8: subunit MacRFCS2, Q8TPU4: subunit MacRFCL) [Chen 2005]
Natural substrates and products in Methanosarcina acetivorans: ATP + H2O -> ADP + phosphate [Chen 2005]
Substrates and products in Methanosarcina acetivorans: ATP + H2O -> ADP + phosphate (the clamp loader complex reconstituted from the three subunits MacRFCS1, MacRFCS2, and MacRFCL stimulates DNA synthesis by a cognate DNA polymerase in the presence of its sliding clamp. Mac-RFCS1 is critical to the clamp loading activity of the Methanosarcina acetivorans clamp loader) [Chen 2005]
Activators (+) in Methanosarcina acetivorans: dsDNA (the MacRFC complex (a protein complex of Mac-RFCS1, MacRFCS2, and MacRFCL) possesses very low intrinsic ATPase activity. This activity is stimulated about 12fold by dsDNA) [Chen 2005]; proliferating cell nuclear antigen (the MacRFC complex (a protein complex of Mac-RFCS1, MacRFCS2, and MacRFCL) possesses very low intrinsic ATPase activity. This activity is stimulated about 3fold by Methanosarcina acetivorans proliferating cell nuclear antigen) [Chen 2005]; singly primed single-stranded DNA (the MacRFC complex (a protein complex of Mac-RFCS1, MacRFCS2, and MacRFCL) possesses very low intrinsic ATPase activity. This activity is stimulated about 58fold by singly primed single-stranded DNA) [Chen 2005]; ssDNA (the MacRFC complex (a protein complex of Mac-RFCS1, MacRFCS2, and MacRFCL) possesses very low intrinsic ATPase activity. This activity is stimulated about 33fold by ssDNA) [Chen 2005]
Variants in Methanosarcina acetivorans: site-directed mutagenesis in the Walker A and SRC motifs is performed to examine the contribution of each subunit to the function of the Methanosarcina acetivorans clamp loader. Mutations in the large subunit MacRFCL and the small subunit MacRFCS2 do not impair clamp loading activity. Any mutant clamp loader harboring a mutation in MacRFCS1 is devoid of the clamp loading property [Chen 2005]
Subunits in Methanosarcina acetivorans: oligomer (Methanosarcina acetivorans clamp loader comprises two different small subunits (RFCS1 and RFCS2) and a large subunit (RFCL). RFCS1, RFCS2, and RFCL form a stable complex with a stoichiometric ratio of 3:1:1) [Chen 2009]; trimer (1 * 67000 (MacRFCL) + 1 * 38000 (MacRFCS2) + 1 * 35000 (MacRFCS1), SDS-PAGE of His6-tagged subunits) [Chen 2005]
Molecular weight in Methanosarcina acetivorans: 35000 Da (1 * 67000 (MacRFCL) + 1 * 38000 (MacRFCS2) + 1 * 35000 (MacRFCS1), SDS-PAGE of His6-tagged subunits) [Chen 2005]; 38000 Da (1 * 67000 (MacRFCL) + 1 * 38000 (MacRFCS2) + 1 * 35000 (MacRFCS1), SDS-PAGE of His6-tagged subunits) [Chen 2005]; 67000 Da (1 * 67000 (MacRFCL) + 1 * 38000 (MacRFCS2) + 1 * 35000 (MacRFCS1), SDS-PAGE of His6-tagged subunits) [Chen 2005]; 344500 Da (gel filtration) [Chen 2005]
pH optimum in Methanosarcina acetivorans: 7.5 (assay at) [Chen 2005]
Cloning in Methanosarcina acetivorans: expression of RFCS1Ma and RFCS2Ma as N-terminal His6-tagged proteins [Chen 2009]
Names used in Methanosarcina acetivorans: MacRFC complex [Chen 2005]

References:
[Chen 2009] Chen, Y.H.; Lin, Y.; Yoshinaga, A.; Chhotani, B.; Lorenzini, J.L.; Crofts, A.A.; Mei, S.; Mackie, R.I.; Ishino, Y.; Cann, I.K. Molecular analyses of a three-subunit euryarchaeal clamp loader complex from Methanosarcina acetivorans (2009), J. Bacteriol., 191, 6539-6549.
[Chen 2005] Chen, Y.H.; Kocherginskaya, S.A.; Lin, Y.; Sriratana, B.; Lagunas, A.M.; Robbins, J.B.; Mackie, R.I.; Cann, I.K. Biochemical and mutational analyses of a unique clamp loader complex in the archaeon Methanosarcina acetivorans (2005), J. Biol. Chem., 280, 41852-41863.
[Pisani 2000] Pisani, F.M.; De Felice, M.; Carpentieri, F.; Rossi, M. Biochemical characterization of a clamp-loader complex homologous to eukaryotic replication factor C from the hyperthermophilic archaeon Sulfolobus solfataricus (2000), J. Mol. Biol., 301, 61-73.
[Dionne 2008] Dionne, I.; Brown, N.J.; Woodgate, R.; Bell, S.D. On the mechanism of loading the PCNA sliding clamp by RFC (2008), Mol. Microbiol., 68, 216-222.
[Xing 2014] Xing, X.; Zhang, L.; Guo, L.; She, Q.; Huang, L. Sulfolobus replication factor C stimulates the activity of DNA polymerase B1 (2014), J. Bacteriol., 196, 2367-2375.
[Ohashi 2017] Ohashi, E.; Tsurimoto, T. Functions of multiple clamp and clamp-loader complexes in eukaryotic DNA replication (2017), Adv. Exp. Med. Biol., 1042, 135-162 .
[Alyami 2017] Alyami, E.M.; Rizzo, A.A.; Beuning, P.J.; Korzhnev, D.M. NMR resonance assignments for the N-terminal domain of the delta subunit of the E. coli gamma clamp loader complex (2017), Biomol. NMR Assign., 11, 169-173 .
[Tocilj 2017] Tocilj, A.; On, K.F.; Yuan, Z.; Sun, J.; Elkayam, E.; Li, H.; Stillman, B.; Joshua-Tor, L. Structure of the active form of human origin recognition complex and its ATPase motor module (2017), eLife, 6, e20818 .
[Perumal 2019] Perumal, S.K.; Xu, X.; Yan, C.; Ivanov, I.; Benkovic, S.J. Recognition of a key anchor residue by a conserved hydrophobic pocket ensures subunit interface integrity in DNA clamps (2019), J. Mol. Biol., 431, 2493-2510 .
[Oakley 2019] Oakley, A.J. A structural view of bacterial DNA replication (2019), Protein Sci., 28, 990-1004 .
[Tondnevis 2015] Tondnevis, F.; Gillilan, R.E.; Bloom, L.B.; McKenna, R. Solution study of the Escherichia coli DNA polymerase III clamp loader reveals the location of the dynamic psichi heterodimer (2015), Struct. Dyn., 2, 54701 .